MNXR197434: 4-[2-(5-carboxy-2-hydroxy-3-methoxyphenyl)-2-oxoethylidene]-2-hydroxy-2-pentenedioate 5-carboxy-2-hydroxy-3-methoxybenzoylhydrolase

Reaction: 4-Methylene-2-oxoglutarate + 5-Carboxyvanillic acid = 4-[2-(5-Carboxy-2-hydroxy-3-methoxyphenyl)-2-oxoethylidene]-2-hydroxy-2-pentenedioate + H(+) + H2O
Mass and charge balanced.
Compounds:
- 4-Methylene-2-oxoglutarate (MNXM1369195; seedM:cpd03596), C6H4O5, charge -2, SMILES CC(=CC(=O)C(=O)[O-])C(=O)[O-]
- 5-Carboxyvanillic acid (MNXM6916; chebi:81684), C9H8O6, charge 0, SMILES COC1=C(O)C(C(=O)O)=CC(C(=O)O)=C1
- 4-[2-(5-Carboxy-2-hydroxy-3-methoxyphenyl)-2-oxoethylidene]-2-hydroxy-2-pentenedioate (MNXM1371283; seedM:cpd19614), C15H9O10, charge -3, SMILES COC1=CC(C(=O)[O-])=CC(C(=O)CC(=CC(=O)C(=O)[O-])C(=O)[O-])=C1O
- H(+) (MNXM1; mnx:PROTON), H, charge 1, SMILES [H+]
- H2O (WATER; mnx:WATER), H2O, charge 0, SMILES [H]O[H]

The same reaction in each source database:
- ModelSEED rxn16137 (4-[2-(5-carboxy-2-hydroxy-3-methoxyphenyl)-2-oxoethylidene]-2-hydroxy-2-pentenedioate 5-carboxy-2-hydroxy-3-methoxybenzoylhydrolase; R09277): H2O + 4-[2-(5-Carboxy-2-hydroxy-3-methoxyphenyl)-2-oxoethylidene]-2-hydroxy-2-pentenedioate = H+ + 4-Methylene-2-oxoglutarate + 5-Carboxyvanillic acid
- ModelSEED rxn21201 (OH-DDVA hydrolase; RXN-10896.c): H2O + 4-[2-(5-Carboxy-2-hydroxy-3-methoxyphenyl)-2-oxoethylidene]-2-hydroxy-2-pentenedioate = H+ + 5-Carboxyvanillic acid + 4-carboxy-2-hydroxypenta-2,4-dienoate
